Regulon: PyrR regulon
Organism: Staphylococcus carnosus subsp. carnosus TM300
Source: RegPrecise 3
Regulator type: RNA regulatory element
Size: 11 genes in 2 operons
Method: comparative genomics reconstruction; positions are relative to the first gene's start codon
Biological process: Pyrimidine metabolism
Effector: PyrR
Regulator family: RF00515
Regulog: PyrR - Staphylococcaceae

Regulated operons:
- pyrP-pyrB-pyrC-carA-carB-pyrK-pyrD-pyrF-pyrE-Sca_0822. Element: TACCCTTTTAAATCA... at -220 (score 21.1). Genes: pyrP (Sca_0813): Uracil permease; pyrB (Sca_0814): Aspartate carbamoyltransferase (EC 2.1.3.2); pyrC (Sca_0815): Dihydroorotase (EC 3.5.2.3); carA (Sca_0816): Carbamoyl-phosphate synthase small chain (EC 6.3.5.5); carB (Sca_0817): Carbamoyl-phosphate synthase large chain (EC 6.3.5.5); pyrK (Sca_0818): Dihydroorotate dehydrogenase electron transfer subunit; pyrD (Sca_0819): Dihydroorotate dehydrogenase (EC 1.3.3.1); pyrF (Sca_0820): Orotidine 5'-phosphate decarboxylase (EC 4.1.1.23); pyrE (Sca_0821): Orotate phosphoribosyltransferase (EC 2.4.2.10); Sca_0822: Conserved hypothetical protein.
- pyrR. Element: AAGTCTTTAATTGAG... at -215 (score 34.6). Genes: pyrR (Sca_0812): Uracil phosphoribosyltransferase (EC 2.4.2.9) / Pyrimidine operon regulatory protein PyrR.
